ASS1 (Homo sapiens): relations recorded in Comparative Toxicogenomics Database
Gene-to-gene relations here were derived automatically, often by joining two papers through a shared chemical. They need not mean that one gene acts on the other.

ASS1 has its expression controlled by FGF2 [PMID 37664457]; NOG [PMID 27188386]; TGFB1 [PMID 30165855].
ASS1 has its state changed by CYP2C19 [PMID 20443640, 24350712, 27464947]; CYP3A4 [PMID 20443640, 27464947]; CYP3A5 [PMID 20443640, 27464947]; CYP3A7 [PMID 20443640, 27464947].
ASS1 is affected by 1-chloro-2,4-dinitrobenzene; 17beta-estradiol [PMID 15289156, 15757668, 30165855]; 4,4'-sulfonyldiphenol [PMID 34186270]; 5-Hydroxythalidomide; 5-aza-2'-deoxycytidine [PMID 23300844]; 5-fluorouracil [PMID 16391804]; AM-251 [PMID 16500647]; Aflatoxin B2 alpha [PMID 30157460]; Arsenic Trioxide [PMID 15070760, 15761015, 15894607, 27829220]; Bisphenol B [PMID 34186270]; Lactic Acid [PMID 30851411]; N-methyl-4-phenylpyridinium [PMID 24810058]; Resveratrol [PMID 18089832, 25505154]; Selenium [PMID 19244175]; Silver [PMID 24974767]; T-2 toxin [PMID 31863870, 34581912]; Tanshinone I [PMID 15849732]; Zinc deficiency [PMID 16979875]; aflatoxin B1 [PMID 19770486, 30157460, 31555880]; aldehyde [PMID 25014914]; all-trans-retinoic acid [PMID 12875902, 15894607, 16129123, 21934132, 33167477]; antimycin A [PMID 33512557]; aristolochic acid A [PMID 33212167]; arsenite(3-) [PMID 22959463]; avobenzone [PMID 31016361].
ASS1 is affected by azoxystrobin [PMID 33512557]; benzo[a]pyrene [PMID 15034205, 21632981, 27901495, 32717239]; bis(2-ethylhexyl) phthalate [PMID 37536456]; bisphenol A [PMID 25181051, 29275510, 30903817, 32145629, 32156529, 32387340 and 2 more]; bisphenol F [PMID 34186270]; butan-1-ol [PMID 29432896]; butanal [PMID 26079696]; calcitriol [PMID 12875902]; cisplatin [PMID 23300844, 27392435, 30871063]; clozapine [PMID 34122009]; cobalt dichloride [PMID 19376846]; cosmetic [PMID 33325755]; cyclosporin A [PMID 20106945, 33631201]; deguelin [PMID 33512557]; dexamethasone [PMID 20032058, 25047013]; dioxygen [PMID 26516004]; diuron [PMID 35967413]; dorsomorphin [PMID 27188386]; entinostat [PMID 26272509, 27188386]; ethanol [PMID 29432896]; fenpyroximate [PMID 33512557]; flame retardant [PMID 33325755]; formaldehyde [PMID 27664576]; genistein [PMID 15289156, 15757668]; irinotecan [PMID 16391804].
ASS1 is affected by lamivudine [PMID 15784690]; methapyrilene [PMID 30467583, 31555880]; methylmercury chloride [PMID 23179753, 26272509, 27188386, 34089799]; nickel sulfate [PMID 22714537]; ozone [PMID 23033980]; panobinostat [PMID 26272509, 27188386]; pentanal [PMID 26079696]; perfluorooctanoic acid [PMID 33325755]; phorbol 13-acetate 12-myristate [PMID 16979875]; phytoestrogen [PMID 33325755]; picoxystrobin [PMID 33512557]; plasticiser [PMID 33325755]; propanal [PMID 26079696]; prothioconazole [PMID 35048155]; pyrimidifen [PMID 33512557]; quercetin [PMID 21632981]; rotenone [PMID 24810058]; silicon dioxide [PMID 25895662]; silver molecular entity [PMID 29703973]; sulforaphane [PMID 26833863]; sunitinib [PMID 31533062]; tebufenpyrad [PMID 33512557]; tert-butyl hydroperoxide [PMID 15336504, 24394546]; testosterone [PMID 33359661]; testosterone enanthate [PMID 17440010].
ASS1 is affected by thifluzamide [PMID 33512557]; trichostatin A [PMID 24935251, 26272509, 27188386]; triclosan [PMID 30510588]; troglitazone [PMID 18375203, 19140230]; tunicamycin [PMID 29453283]; valproic acid [PMID 15901671, 24935251, 28001369]; vorinostat [PMID 26272509, 27188386]; zidovudine [PMID 15784690].